Air Pollutants (part 38 of 72)
Homo sapiens, Comparative Toxicogenomics Database, MeSH D000393

- [Air Pollutants results in increased abundance of Particulate Matter] which results in decreased expression of MRPL58 mRNA (PMID 37586242)
- [Air Pollutants results in increased abundance of Particulate Matter] which results in decreased expression of MRPS10 mRNA (PMID 37586242)
- [Air Pollutants results in increased abundance of Ozone] which affects the expression of MRPS14 mRNA (PMID 35430440)
- [Air Pollutants results in increased abundance of [Acrolein co-treated with methacrylaldehyde co-treated with alpha-pinene co-treated with Ozone]] which results in increased expression of MRPS16 mRNA (PMID 32699268)
- [Air Pollutants results in increased abundance of Particulate Matter] which results in decreased expression of MRPS17 mRNA (PMID 37586242)
- [Air Pollutants results in increased abundance of Ozone] which affects the expression of MRPS18A mRNA (PMID 35430440)
- [Smoke results in increased abundance of Air Pollutants] which results in decreased expression of MRPS18C mRNA (PMID 38245732)
- [Air Pollutants results in increased abundance of Particulate Matter] which results in decreased expression of MRPS22 mRNA (PMID 37586242)
- [Air Pollutants results in increased abundance of Particulate Matter] which results in decreased expression of MRPS23 mRNA (PMID 37586242)
- [Air Pollutants results in increased abundance of [Acrolein co-treated with methacrylaldehyde co-treated with alpha-pinene co-treated with Ozone]] which results in increased oxidation of MRPS27 mRNA (PMID 32699268)
- [Air Pollutants results in increased abundance of Ozone] which affects the expression of MRPS27 mRNA (PMID 35430440)
- [Air Pollutants results in increased abundance of Particulate Matter] which results in decreased expression of MRPS28 mRNA (PMID 37586242)
- [Air Pollutants results in increased abundance of Ozone] which affects the expression of MRPS30 mRNA (PMID 35430440)
- [Air Pollutants results in increased abundance of Particulate Matter] which results in decreased expression of MRPS35 mRNA (PMID 37586242)
- [Air Pollutants results in increased abundance of Particulate Matter] which results in decreased expression of MRPS36 mRNA (PMID 37586242)
- [Air Pollutants results in increased abundance of [Acrolein co-treated with methacrylaldehyde co-treated with alpha-pinene co-treated with Ozone]] which results in increased oxidation of MRPS6 mRNA (PMID 32699268)
- [Air Pollutants results in increased abundance of Particulate Matter] which results in increased expression of MRPS6 mRNA (PMID 38156290)
- [Air Pollutants results in increased abundance of [Acrolein co-treated with methacrylaldehyde co-treated with alpha-pinene co-treated with Ozone]] which results in increased oxidation of MRPS7 mRNA (PMID 32699268)
- [Smoke results in increased abundance of Air Pollutants] which results in increased expression of MRPS9 mRNA (PMID 38245732)
- [Air Pollutants results in increased abundance of [Acrolein co-treated with methacrylaldehyde co-treated with alpha-pinene co-treated with Ozone]] which results in increased expression of MRRF mRNA (PMID 32699268)
- [Air Pollutants results in increased abundance of Ozone] which affects the expression of MRS2 mRNA (PMID 35430440)
- [Air Pollutants results in increased abundance of Ozone] which affects the expression of MS4A2 mRNA (PMID 35430440)
- [Air Pollutants results in increased abundance of Ozone] which affects the expression of MS4A6A mRNA (PMID 35430440)
- [Smoke results in increased abundance of Air Pollutants] which results in increased expression of MS4A8 mRNA (PMID 38245732)
- [Air Pollutants results in increased abundance of Particulate Matter] which results in decreased expression of MSANTD2 mRNA (PMID 37586242)
- [[Coal results in increased abundance of Smoke] which results in increased abundance of Air Pollutants] which results in decreased expression of MSANTD4 mRNA (PMID 26468118)
- [Air Pollutants results in increased abundance of Particulate Matter analog] which results in increased expression of MSC mRNA (PMID 38156290)
- [Air Pollutants results in increased abundance of Particulate Matter] which results in increased expression of MSC mRNA (PMID 38156290)
- [Air Pollutants results in increased abundance of Particulate Matter analog] which results in increased expression of MSC-AS1 mRNA (PMID 38156290)
- [Air Pollutants results in increased abundance of Particulate Matter] which results in decreased expression of MSC-AS1 mRNA (PMID 37586242)
- [Air Pollutants results in increased abundance of Particulate Matter] which results in increased expression of MSC-AS1 mRNA (PMID 38156290)
- [[Coal results in increased abundance of Smoke] which results in increased abundance of Air Pollutants] which results in increased expression of MSH4 mRNA (PMID 26468118)
- [Air Pollutants results in increased abundance of [Acrolein co-treated with methacrylaldehyde co-treated with alpha-pinene co-treated with Ozone]] which results in increased oxidation of MSI2 mRNA (PMID 32699268)
- [Air Pollutants results in increased abundance of Ozone] which affects the expression of MSI2 mRNA (PMID 35430440)
- [Air Pollutants results in increased abundance of Particulate Matter] which results in decreased expression of MSI2 mRNA (PMID 38156290)
- [Air Pollutants results in increased abundance of Particulate Matter] which results in increased expression of MSI2 mRNA (PMID 37586242)
- [Air Pollutants results in increased abundance of Ozone] which affects the expression of MSL1 mRNA (PMID 35430440)
- [Air Pollutants results in increased abundance of [Acrolein co-treated with methacrylaldehyde co-treated with alpha-pinene co-treated with Ozone]] which results in decreased expression of MSL3 mRNA (PMID 32699268)
- [Air Pollutants results in increased abundance of Particulate Matter analog] which results in decreased expression of MSLN mRNA (PMID 38156290)
- [Air Pollutants results in increased abundance of Particulate Matter] which results in decreased expression of MSLN mRNA (PMID 38156290)
- [Air Pollutants results in increased abundance of Particulate Matter] which results in increased expression of MSLN mRNA (PMID 37586242)
- [Smoke results in increased abundance of Air Pollutants] which results in increased expression of MSLN mRNA (PMID 38245732)
- [Air Pollutants results in increased abundance of Particulate Matter] which results in increased expression of MSMB mRNA (PMID 37586242)
- [Smoke results in increased abundance of Air Pollutants] which results in decreased expression of MSMB mRNA (PMID 38245732)
- [Air Pollutants results in increased abundance of Particulate Matter] which results in decreased expression of MSMO1 mRNA (PMID 37586242)
- [Air Pollutants results in increased abundance of Ozone] which affects the expression of MSRA mRNA (PMID 35430440)
- [Air Pollutants results in increased abundance of Particulate Matter] which results in increased expression of MSRA mRNA (PMID 38156290)
- [Air Pollutants results in increased abundance of Particulate Matter] which results in decreased expression of MSRB1 mRNA (PMID 38156290)
- [Air Pollutants results in increased abundance of Particulate Matter] which results in decreased expression of MSRB2 mRNA (PMID 37586242)
- [Air Pollutants results in increased abundance of Particulate Matter] which results in decreased expression of MSRB3 mRNA (PMID 37586242)
- [Air Pollutants results in increased abundance of Ozone] which affects the expression of MSS51 mRNA (PMID 35430440)
- [Air Pollutants results in increased abundance of Particulate Matter] which results in increased expression of MST1 mRNA (PMID 38156290)
- [Air Pollutants results in increased abundance of Particulate Matter] which results in decreased expression of MSX1 mRNA (PMID 37586242)
- [Air Pollutants results in increased abundance of Particulate Matter] which results in increased expression of MT1E mRNA (PMID 38156290)
- [Air Pollutants results in increased abundance of Particulate Matter analog] which results in increased expression of MT1F mRNA (PMID 38156290)
- [Air Pollutants results in increased abundance of Particulate Matter] which results in decreased expression of MT1F mRNA (PMID 37586242)
- [Air Pollutants results in increased abundance of Particulate Matter] which results in increased expression of MT1F mRNA (PMID 38156290)
- [Air Pollutants results in increased abundance of Particulate Matter analog] which results in increased expression of MT1G mRNA (PMID 38156290)
- [Air Pollutants results in increased abundance of Particulate Matter] which results in increased expression of MT1G mRNA (PMID 38156290)
- [Air Pollutants results in increased abundance of Particulate Matter] which results in decreased expression of MT1H mRNA (PMID 37586242)
- [Air Pollutants results in increased abundance of Particulate Matter] which results in decreased expression of MT1HL1 mRNA (PMID 37586242)
- [Air Pollutants results in increased abundance of Particulate Matter analog] which results in increased expression of MT1M mRNA (PMID 38156290)
- [Air Pollutants results in increased abundance of Particulate Matter] which results in decreased expression of MT1M mRNA (PMID 37586242)
- [Air Pollutants results in increased abundance of Particulate Matter] which results in increased expression of MT1M mRNA (PMID 38156290)
- [Air Pollutants results in increased abundance of Particulate Matter] which results in decreased expression of MT1X mRNA (PMID 37586242)
- [Air Pollutants results in increased abundance of Particulate Matter] which results in increased expression of MT1X mRNA (PMID 38156290)
- [Smoke results in increased abundance of Air Pollutants] which results in increased expression of MT1X mRNA (PMID 38245732)
- [Air Pollutants results in increased abundance of Particulate Matter] which results in increased expression of MT2A mRNA (PMID 38156290)
- [Air Pollutants results in increased abundance of [Acrolein co-treated with methacrylaldehyde co-treated with alpha-pinene co-treated with Ozone]] which results in increased expression of MTA1 mRNA (PMID 32699268)
- [Air Pollutants results in increased abundance of Particulate Matter] which results in increased expression of MTA1 mRNA (PMID 37586242)
- [Air Pollutants results in increased abundance of Soot] which results in decreased methylation of MTA1 gene (PMID 28843141)
- [Smoke results in increased abundance of Air Pollutants] which results in increased expression of MTA1 mRNA (PMID 38245732)
- [Air Pollutants results in increased abundance of Particulate Matter] which results in increased expression of MTA2 mRNA (PMID 37586242)
- [Air Pollutants results in increased abundance of [Acrolein co-treated with methacrylaldehyde co-treated with alpha-pinene co-treated with Ozone]] which results in decreased expression of MTAP mRNA (PMID 32699268)
- [Air Pollutants results in increased abundance of Particulate Matter analog] which results in decreased expression of MTARC1 mRNA (PMID 38156290)
- [Air Pollutants results in increased abundance of Particulate Matter] which results in decreased expression of MTARC1 mRNA (PMID 38156290)
- [Air Pollutants results in increased abundance of Particulate Matter] which results in decreased expression of MTATP6P1 mRNA (PMID 38156290)
- [Air Pollutants results in increased abundance of Particulate Matter] which results in decreased expression of MTCH1 mRNA (PMID 37586242)
- [Air Pollutants results in increased abundance of [Acrolein co-treated with methacrylaldehyde co-treated with alpha-pinene co-treated with Ozone]] which results in increased oxidation of MTCH2 mRNA (PMID 32699268)
- [Air Pollutants results in increased abundance of Particulate Matter] which results in decreased expression of MTCL1 mRNA (PMID 37586242)
- [Smoke results in increased abundance of Air Pollutants] which results in increased expression of MTCL3 mRNA (PMID 38245732)
- [Air Pollutants results in increased abundance of Ozone] which affects the expression of MT-CO1 mRNA (PMID 35430440)
- [Air Pollutants results in increased abundance of Particulate Matter] which results in decreased expression of MTDH mRNA (PMID 37586242)
- [Air Pollutants results in increased abundance of Particulate Matter] which results in decreased expression of MTERF3 mRNA (PMID 37586242)
- [Air Pollutants results in increased abundance of [Acrolein co-treated with methacrylaldehyde co-treated with alpha-pinene co-treated with Ozone]] which results in increased oxidation of MTERF4 mRNA (PMID 32699268)
- [Air Pollutants results in increased abundance of [Acrolein co-treated with methacrylaldehyde co-treated with alpha-pinene co-treated with Ozone]] which results in increased oxidation of MTFR1 mRNA (PMID 32699268)
- [Air Pollutants results in increased abundance of Particulate Matter] which results in decreased expression of MTFR1 mRNA (PMID 37586242)
- [Air Pollutants results in increased abundance of Ozone] which affects the expression of MTFR2 mRNA (PMID 35430440)
- [Air Pollutants results in increased abundance of [Particulate Matter co-treated with Nitrogen Dioxide]] which affects the expression of MTHFD1 mRNA (PMID 35091019)
- [Air Pollutants results in increased abundance of Particulate Matter analog] which results in increased expression of MTHFD1L mRNA (PMID 38156290)
- [Air Pollutants results in increased abundance of Particulate Matter] which results in increased expression of MTHFD1L mRNA (PMID 38156290)
- [Air Pollutants results in increased abundance of Ozone] which affects the expression of MTHFD2 mRNA (PMID 35430440)
- [Air Pollutants results in increased abundance of Particulate Matter analog] which results in increased expression of MTHFD2 mRNA (PMID 38156290)
- [Air Pollutants results in increased abundance of [Particulate Matter co-treated with Nitrogen Dioxide]] which affects the expression of MTHFD2 mRNA (PMID 35091019)
- [Air Pollutants results in increased abundance of Particulate Matter] which results in decreased expression of MTHFD2 mRNA (PMID 37586242)
- [Air Pollutants results in increased abundance of Particulate Matter] which results in increased expression of MTHFD2 mRNA (PMID 38156290)
- MTHFR gene polymorphism affects the susceptibility to Air Pollutants (PMID 26858257)
- [Air Pollutants results in increased abundance of Ozone] which affects the expression of MTHFS mRNA (PMID 35430440)
- [Air Pollutants results in increased abundance of [Acrolein co-treated with methacrylaldehyde co-treated with alpha-pinene co-treated with Ozone]] which results in increased oxidation of MTIF2 mRNA (PMID 32699268)
- [Air Pollutants results in increased abundance of Particulate Matter] which results in decreased expression of MTIF2 mRNA (PMID 37586242)
- [Air Pollutants results in increased abundance of Particulate Matter] which results in increased expression of MTIF2 mRNA (PMID 38156290)
- [Air Pollutants results in increased abundance of Particulate Matter] which results in decreased expression of MTLN mRNA (PMID 37586242)
- [Air Pollutants results in increased abundance of Particulate Matter] which results in increased expression of MTLN mRNA (PMID 34015297)
- [Smoke results in increased abundance of Air Pollutants] which results in decreased expression of MTLN mRNA (PMID 38245732)
- [Air Pollutants results in increased abundance of Particulate Matter] which results in decreased expression of MTM1 mRNA (PMID 37586242)
- [Smoke results in increased abundance of Air Pollutants] which results in decreased expression of MTMR10 mRNA (PMID 38245732)
- [Air Pollutants results in increased abundance of Particulate Matter] which results in decreased expression of MTMR12 mRNA (PMID 37586242)
- [Air Pollutants results in increased abundance of [Acrolein co-treated with methacrylaldehyde co-treated with alpha-pinene co-treated with Ozone]] which results in increased oxidation of MTMR14 mRNA (PMID 32699268)
- [Smoke results in increased abundance of Air Pollutants] which results in decreased expression of MTMR14 mRNA (PMID 38245732)
- [Air Pollutants results in increased abundance of Nitrogen Oxides] which affects the expression of MTMR2 mRNA (PMID 28151741)
- [Air Pollutants results in increased abundance of Nitrogen Oxides] which results in decreased methylation of MTMR2 gene (PMID 28151741)
- [Air Pollutants results in increased abundance of Ozone] which affects the expression of MTMR3 mRNA (PMID 35430440)
- [Air Pollutants results in increased abundance of [Acrolein co-treated with methacrylaldehyde co-treated with alpha-pinene co-treated with Ozone]] which results in increased oxidation of MTMR4 mRNA (PMID 32699268)
- [Air Pollutants results in increased abundance of Particulate Matter] which results in decreased expression of MTMR6 mRNA (PMID 37586242)
- [[Coal results in increased abundance of Smoke] which results in increased abundance of Air Pollutants] which results in decreased expression of MTMR9 mRNA (PMID 26468118)
- [Smoke results in increased abundance of Air Pollutants] which results in increased expression of MTMR9 mRNA (PMID 38245732)
- [Air Pollutants results in increased abundance of Ozone] which affects the expression of MTNAP1 mRNA (PMID 35430440)
- [Air Pollutants results in increased abundance of Particulate Matter] which results in decreased expression of MTND3P10 mRNA (PMID 38156290)
- [Air Pollutants results in increased abundance of Particulate Matter] which results in decreased expression of MTND3P19 mRNA (PMID 38156290)
- [Air Pollutants results in increased abundance of Ozone] which affects the expression of MTO1 mRNA (PMID 35430440)
- [Air Pollutants results in increased abundance of Ozone] which affects the expression of MTOR mRNA (PMID 35430440)
- [Air Pollutants results in increased abundance of Particulate Matter] which results in increased expression of MTOR mRNA (PMID 36442402)
- [Smoke results in increased abundance of Air Pollutants] which results in decreased expression of MTOR mRNA (PMID 38245732)
- [Air Pollutants results in increased abundance of Ozone] which affects the expression of MTPAP mRNA (PMID 35430440)
- [Air Pollutants results in increased abundance of Particulate Matter] which results in decreased expression of MTR mRNA (PMID 37586242)
- [Air Pollutants results in increased abundance of Particulate Matter] which results in decreased expression of MTRES1 mRNA (PMID 37586242)
- [Air Pollutants results in increased abundance of [Acrolein co-treated with methacrylaldehyde co-treated with alpha-pinene co-treated with Ozone]] which results in decreased expression of MTSS1 mRNA (PMID 32699268)
- [Air Pollutants results in increased abundance of Particulate Matter] which results in increased expression of MTSS1 mRNA (PMID 37586242)
- [Air Pollutants results in increased abundance of [Acrolein co-treated with methacrylaldehyde co-treated with alpha-pinene co-treated with Ozone]] which results in increased oxidation of MTSS2 mRNA (PMID 32699268)
- [Air Pollutants results in increased abundance of Particulate Matter] which results in increased expression of MTSS2 mRNA (PMID 37586242)
- [Air Pollutants results in increased abundance of [Acrolein co-treated with methacrylaldehyde co-treated with alpha-pinene co-treated with Ozone]] which results in increased expression of MTUS1 mRNA (PMID 32699268)
- [Air Pollutants results in increased abundance of Ozone] which affects the expression of MTX1 mRNA (PMID 35430440)
- [Air Pollutants results in increased abundance of Particulate Matter] which results in decreased expression of MTX3 mRNA (PMID 37586242)
- [Air Pollutants results in increased abundance of Particulate Matter] which results in increased expression of MTX3 mRNA (PMID 38156290)
- [Air Pollutants results in increased abundance of Particulate Matter analog] which results in decreased expression of MUC1 mRNA (PMID 38156290)
- [Air Pollutants results in increased abundance of Particulate Matter] which results in decreased expression of MUC1 mRNA (PMID 38156290)
- [Air Pollutants results in increased abundance of Particulate Matter] which results in increased expression of MUC1 mRNA (PMID 37586242)
- [Smoke results in increased abundance of Air Pollutants] which affects the expression of MUC1 mRNA (PMID 38245732)
- [Smoke results in increased abundance of Air Pollutants] which results in increased expression of MUC1 mRNA (PMID 38245732)
- [Air Pollutants results in increased abundance of Particulate Matter] which results in increased expression of MUC12 mRNA (PMID 37586242)
- [Smoke results in increased abundance of Air Pollutants] which results in increased expression of MUC12 mRNA (PMID 38245732)
- [Smoke results in increased abundance of Air Pollutants] which results in increased expression of MUC12-AS1 mRNA (PMID 38245732)
- [Air Pollutants results in increased abundance of Particulate Matter] which results in decreased expression of MUC15 mRNA (PMID 38200189)
- [Smoke results in increased abundance of Air Pollutants] which results in increased expression of MUC16 mRNA (PMID 38245732)
- [Air Pollutants results in increased abundance of Particulate Matter] which results in increased expression of MUC3A mRNA (PMID 37586242)
- [Air Pollutants results in increased abundance of Particulate Matter] which results in increased expression of MUC4 mRNA (PMID 37586242)
- [Air Pollutants results in increased abundance of Particulate Matter] which results in increased expression of MUC5AC mRNA (PMID 37586242)
- [Smoke results in increased abundance of Air Pollutants] which results in increased expression of MUC5AC mRNA (PMID 38245732)
- [Air Pollutants results in increased abundance of Particulate Matter] which results in increased expression of MUC5B mRNA (PMID 37586242)
- MUC5B gene SNP results in increased susceptibility to [Air Pollutants results in increased abundance of Nitrogen Dioxide] (PMID 39009092)
- [Smoke results in increased abundance of Air Pollutants] which results in increased expression of MUC5B mRNA (PMID 38245732)
- [Air Pollutants results in increased abundance of Ozone] which affects the methylation of MUC6 gene (PMID 35835166)
- [Air Pollutants results in increased abundance of Particulate Matter] which results in increased expression of MUC6 mRNA (PMID 37586242)
- [Air Pollutants results in increased abundance of Particulate Matter] which results in decreased expression of MUCL3 mRNA (PMID 26382838)
- [Air Pollutants results in increased abundance of [Acrolein co-treated with methacrylaldehyde co-treated with alpha-pinene co-treated with Ozone]] which results in increased oxidation of MUS81 mRNA (PMID 32699268)
- [Air Pollutants results in increased abundance of [Acrolein co-treated with methacrylaldehyde co-treated with alpha-pinene co-treated with Ozone]] which results in increased oxidation of MUTYH mRNA (PMID 32699268)
- [Air Pollutants results in increased abundance of Particulate Matter] which results in decreased expression of MUTYH mRNA (PMID 38156290)
- [Air Pollutants results in increased abundance of Particulate Matter] which results in decreased expression of MVK mRNA (PMID 38156290)
- [Smoke results in increased abundance of Air Pollutants] which results in increased expression of MVK mRNA (PMID 38245732)
- [Air Pollutants results in increased abundance of Ozone] which affects the expression of MVP mRNA (PMID 35430440)
- [Air Pollutants results in increased abundance of Particulate Matter analog] which results in decreased expression of MVP mRNA (PMID 38156290)
- [Air Pollutants results in increased abundance of Particulate Matter] which results in decreased expression of MVP mRNA (PMID 38156290)
- [Air Pollutants results in increased abundance of [Acrolein co-treated with methacrylaldehyde co-treated with alpha-pinene co-treated with Ozone]] which results in increased oxidation of MX1 mRNA (PMID 32699268)
- [Smoke results in increased abundance of Air Pollutants] which results in decreased expression of MX1 mRNA (PMID 38245732)
- [Air Pollutants results in increased abundance of [Acrolein co-treated with methacrylaldehyde co-treated with alpha-pinene co-treated with Ozone]] which results in decreased expression of MXD1 mRNA (PMID 32699268)
- [Air Pollutants results in increased abundance of Particulate Matter analog] which results in increased expression of MXD1 mRNA (PMID 38156290)
- [Air Pollutants results in increased abundance of Particulate Matter] which results in increased expression of MXD1 mRNA (PMID 37586242, 38156290)
- [Smoke results in increased abundance of Air Pollutants] which results in decreased expression of MXD1 mRNA (PMID 38245732)
- [Air Pollutants results in increased abundance of [Acrolein co-treated with methacrylaldehyde co-treated with alpha-pinene co-treated with Ozone]] which results in increased expression of MXD3 mRNA (PMID 32699268)
- [Air Pollutants results in increased abundance of Ozone] which affects the expression of MXD3 mRNA (PMID 35430440)
- [Air Pollutants results in increased abundance of Particulate Matter analog] which results in decreased expression of MXD3 mRNA (PMID 38156290)
- [Air Pollutants results in increased abundance of Particulate Matter] which results in decreased expression of MXD3 mRNA (PMID 38156290)
- [Air Pollutants results in increased abundance of Particulate Matter analog] which results in decreased expression of MXD4 mRNA (PMID 38156290)
- [Air Pollutants results in increased abundance of Particulate Matter] which results in decreased expression of MXD4 mRNA (PMID 38156290)
- [Air Pollutants results in increased abundance of [Acrolein co-treated with methacrylaldehyde co-treated with alpha-pinene co-treated with Ozone]] which results in decreased expression of MXI1 mRNA (PMID 32699268)
- [Air Pollutants results in increased abundance of Particulate Matter] which results in increased expression of MXI1 mRNA (PMID 38200189)
- [Air Pollutants results in increased abundance of Particulate Matter] which results in decreased expression of MXRA7 mRNA (PMID 37586242)
- [Air Pollutants results in increased abundance of Particulate Matter] which results in decreased expression of MYADM mRNA (PMID 38156290)
- [Air Pollutants results in increased abundance of Particulate Matter analog] which results in decreased expression of MYB mRNA (PMID 38156290)
- [Air Pollutants results in increased abundance of Particulate Matter] which results in decreased expression of MYB mRNA (PMID 38156290)
- [Air Pollutants results in increased abundance of [Acrolein co-treated with methacrylaldehyde co-treated with alpha-pinene co-treated with Ozone]] which results in increased oxidation of MYBBP1A mRNA (PMID 32699268)
- [[Vehicle Emissions results in increased abundance of Air Pollutants] which results in increased abundance of Particulate Matter] which results in increased expression of MYBL1 mRNA (PMID 29980036)
- [Air Pollutants results in increased abundance of Ozone] which affects the expression of MYBPC3 mRNA (PMID 35430440)
- [Air Pollutants results in increased abundance of [Acrolein co-treated with methacrylaldehyde co-treated with alpha-pinene co-treated with Ozone]] which results in decreased expression of and results in increased oxidation of MYC mRNA (PMID 32699268)
- [Air Pollutants results in increased abundance of [Acrolein co-treated with methacrylaldehyde co-treated with alpha-pinene co-treated with Ozone]] which results in increased expression of MYCBP mRNA (PMID 32699268)
- [Air Pollutants results in increased abundance of Ozone] which affects the expression of MYCBP mRNA (PMID 35430440)
- [Smoke results in increased abundance of Air Pollutants] which results in increased expression of MYCBP mRNA (PMID 38245732)
- [Air Pollutants results in increased abundance of [Carbon co-treated with Particulate Matter]] which results in increased expression of MYD88 mRNA (PMID 31268311)
- [Air Pollutants results in increased abundance of Carbon] which results in increased expression of MYD88 mRNA (PMID 31268311)
- [Air Pollutants results in increased abundance of [Particulate Matter co-treated with Carbon co-treated with Sulfur Dioxide co-treated with Nitrogen Oxides]] which results in increased expression of MYD88 mRNA (PMID 31268311)
- [Air Pollutants results in increased abundance of Particulate Matter] which results in decreased expression of MYD88 mRNA (PMID 37586242, 38200189)
- [Air Pollutants results in increased abundance of Particulate Matter] which results in increased expression of MYD88 protein (PMID 35795853)
- salvianolic acid B inhibits the reaction [[Air Pollutants results in increased abundance of Particulate Matter] which results in increased expression of MYD88 protein] (PMID 35795853)
- ST2825 inhibits the reaction [[Air Pollutants results in increased abundance of Particulate Matter] which results in increased expression of MYD88 protein] (PMID 35795853)
- [Air Pollutants results in increased abundance of Particulate Matter] which results in decreased expression of MYEOV mRNA (PMID 38156290)
- [Smoke results in increased abundance of Air Pollutants] which results in increased expression of MYH10 mRNA (PMID 38245732)
- [Air Pollutants results in increased abundance of Particulate Matter] which results in increased expression of MYH11 mRNA (PMID 37586242)
- [Air Pollutants results in increased abundance of Particulate Matter] which results in increased expression of MYH14 mRNA (PMID 37586242)
- [Air Pollutants results in increased abundance of Particulate Matter] which results in increased expression of MYH3 mRNA (PMID 38156290)
- [Air Pollutants results in increased abundance of Particulate Matter] which results in increased expression of MYL5 mRNA (PMID 38156290)
- [Air Pollutants results in increased abundance of [Acrolein co-treated with methacrylaldehyde co-treated with alpha-pinene co-treated with Ozone]] which results in increased expression of MYL6 mRNA (PMID 32699268)
